An enzyme

Reactions in KEGG
- Cyclo(L-tyrosyl-L-tyrosyl) + 2 Reduced ferredoxin + 2 H+ + Oxygen <=> Mycocyclosin + 2 Oxidized ferredoxin + 2 H2O (R10323)

The enzyme described above: Transferred to 1.14.19.70
EC 1.14.21.9
Class: Oxidoreductases > Acting on paired donors, with incorporation or reduction of molecular oxygen > With NADH or NADPH as one donor, and the other dehydrogenated

Comment
- Transferred entry: mycocyclosin synthase. Now EC 1.14.19.70, mycocyclosin synthase

History
- EC 1.14.21.9 created 2013, deleted 2018
